enadoline
Rattus norvegicus, Comparative Toxicogenomics Database, MeSH C067110

Enadoline binds to protein:
- Oprk1 (PMID 17621646)

Interactions in context:
- Cocaine affects the reaction [enadoline binds to OPRK1 protein] (PMID 17621646)

Effects on cell and tissue processes:
- enadoline results in increased positive regulation of urine volume, in Urine (PMID 8968362)
